Reaction: D-aspartate + beta-D-GlcNAc-(1->4)-Mur2Ac(oyl-L-Ala-D-isoglutaminyl-L-Lys-D-Ala-D-Ala)-di-trans,octa-cis-undecaprenyl diphosphate + ATP = N-acetylmuramoyl-L-alanyl-D-isoglutaminyl-N-(beta-D-asparatyl)-L-lysyl-D-alanyl-D-alanine-diphosphoundecaprenyl-N-acetylglucosamine + H(+) + ADP + phosphate
Mass and charge balanced.
Compounds:
- D-aspartate (MNXM1364496; chebi:29990), C4H6NO4, charge -1, SMILES [NH3+][C@H](CC(=O)[O-])C(=O)[O-]
- beta-D-GlcNAc-(1->4)-Mur2Ac(oyl-L-Ala-D-isoglutaminyl-L-Lys-D-Ala-D-Ala)-di-trans,octa-cis-undecaprenyl diphosphate (MNXM1371526; chebi:62233), C94H155N9O25P2, charge -2, SMILES CC(=O)N[C@H]1[C@H](O[C@H]2[C@H](O[C@H](C)C(=O)N[C@@H](C)C(=O)N[C@H](CCC(=O)N[C@@H](CCCC[NH3+])C(=O)N[C@H](C)C(=O)N[C@H](C)C(=O)[O-])C(N)=O)[C@@H](NC(C)=O)[C@@H](OP(=O)([O-])OP(=O)([O-])OC/C=C(/C)CC/C=C(/C)CC/C=C(/C)CC/C=C(/C)CC/C=C(/C)CC/C=C(/C)CC/C=C(/C)CC/C=C(/C)CC/C=C(\C)CC/C=C(\C)CCC=C(C)C)O[C@@H]2CO)O[C@H](CO)[C@@H](O)[C@@H]1O
- ATP (MNXM3; chebi:30616), C10H12N5O13P3, charge -4, SMILES NC1=NC=NC2=C1N=CN2[C@@H]1O[C@H](COP(=O)([O-])OP(=O)([O-])OP(=O)([O-])[O-])[C@@H](O)[C@H]1O
- N-acetylmuramoyl-L-alanyl-D-isoglutaminyl-N-(beta-D-asparatyl)-L-lysyl-D-alanyl-D-alanine-diphosphoundecaprenyl-N-acetylglucosamine (MNXM1366307; seedM:cpd23337), C98H159N10O28P2, charge -3, SMILES CC(=O)N[C@H]1[C@H](O[C@@H]2[C@H](O[C@H](C)C(=O)N[C@@H](C)C(=O)N[C@H](CCC(=O)N[C@@H](CCCCNC(=O)C[C@@H]([NH3+])C(=O)[O-])C(=O)N[C@H](C)C(=O)N[C@H](C)C(=O)[O-])C(N)=O)[C@@H](NC(C)=O)[C@@H](OP(=O)([O-])OP(=O)([O-])OC/C=C(/C)CC/C=C(/C)CC/C=C(/C)CC/C=C(/C)CC/C=C(/C)CC/C=C(/C)CC/C=C(/C)CC/C=C(/C)CC/C=C(\C)CC/C=C(\C)CCC=C(C)C)O[C@@H]2CO)O[C@H](CO)[C@@H](O)[C@@H]1O
- H(+) (MNXM1; mnx:PROTON), H, charge 1, SMILES [H+]
- ADP (MNXM40333; chebi:456216), C10H12N5O10P2, charge -3, SMILES NC1=NC=NC2=C1N=CN2[C@@H]1O[C@H](COP(=O)([O-])OP(=O)([O-])[O-])[C@@H](O)[C@H]1O
- phosphate (MNXM9; chebi:43474), HO4P, charge -2, SMILES [H]OP(=O)([O-])[O-]

The same reaction in each source database:
- ModelSEED: ATP + D-Aspartate + GlcNAc-(1->4)-MurNAc(oyl-L-Ala-gamma-D-iGln-L-Lys-D-Ala-D-Ala)-diphosphoundecaprenol = ADP + Phosphate + H+ + N-acetylmuramoyl-L-alanyl-D-isoglutaminyl-N-(beta-D-asparatyl)-L-lysyl-D-alanyl-D-alanine-diphosphoundecaprenyl-N-acetylglucosamine

Names: RXN-11342.c; D-aspartate ligase
EC numbers: 6.3.1.12 (D-aspartate ligase)
Source identifiers: ModelSEED rxn21653
MetaNetX MNXR196599
